RHEA:67744: 1-O-alkyl-2-acyl-sn-glycero-3-phospho-(1'-myo-inositol-5'-phosphate) + H2O = 1-O-alkyl-2-acyl-sn-glycero-3-phospho-1D-myo-inositol + phosphate

Left side:
- 1-O-alkyl-2-acyl-sn-glycero-3-phospho-(1'-myo-inositol-5'-phosphate) [1-O-alkyl-2-acyl-sn-glycero-3-phospho-(1'-myo-inositol-5'-phosphate)(3−)]: CHEBI:173076; formula C10H15O15P2R2, charge -3; SMILES *OC[C@H](COP(=O)([O-])O[C@H]1[C@H](O)[C@@H](OP(=O)([O-])[O-])[C@H](O)[C@@H](O)[C@H]1O)OC(*)=O
- H2O [water]: CHEBI:15377; formula H2O, charge 0; SMILES O
Right side:
- 1-O-alkyl-2-acyl-sn-glycero-3-phospho-1D-myo-inositol [1-alkyl-2-acyl-sn-glycero-3-phospho-1D-myo-inositol(1−)]: CHEBI:65218; formula C10H16O12PR2, charge -1; SMILES *OC[C@H](COP(=O)([O-])O[C@@H]1[C@H](O)[C@H](O)[C@@H](O)[C@H](O)[C@H]1O)OC(*)=O
- phosphate [hydrogenphosphate]: CHEBI:43474; formula HO4P, charge -2; SMILES O=P([O-])([O-])O
Reaction SMILES (left to right): *OC[C@H](COP(=O)([O-])O[C@H]1[C@H](O)[C@@H](OP(=O)([O-])[O-])[C@H](O)[C@@H](O)[C@H]1O)OC(*)=O.[H]O[H]>>*OC[C@H](COP(=O)([O-])O[C@@H]1[C@H](O)[C@H](O)[C@@H](O)[C@H](O)[C@H]1O)OC(*)=O.O=P([O-])([O-])O
Status: approved, chemically balanced.

Enzymes curated in Swiss-Prot (1 proteins, 1 organisms):
- Dictyostelium discoideum (Social amoeba): plip, Phospholipid-inositol phosphatase (Q86IG3; physiological direction left-to-right; curator inference; PMID:12878591)

Literature: PMID:15247229
